Pathway figure: Working model depicting the targeting of ABA receptors by RSL1, RFA1, or RFA4 at different subcellular locations
Paper: RBR-Type E3 Ligases and the Ubiquitin-Conjugating Enzyme UBC26 Regulate Abscisic Acid Receptor Levels and Signaling. Maria Angeles Fernandez, et al. Plant Physiol. 2020 Apr;182(4):1723-1742. PMC7140949, F8
Candidate Homo sapiens genes, from OCR of the figure and alias matching: RING1

Caption: A working model depicting the targeting of ABA receptors by RSL1, RFA1, or RFA4 at different subcellular locations. Ubiquitination of ABA receptors at the plasma membrane by RSL1 triggers clathrin-mediated endocytosis, transit through the trans-Golgi network/early endosomes (TGN/EE), sorting of ubiquitinated cargo through the ESCRT pathway (involving FYVE1, VPS23A, and ALIX components), delivery to multivesicular bodies/late endosomes (MVB/LE), and finally to the vacuole for degradation. Ubiquitination of receptors at cytosol or nucleus leads to degradation by the 26S proteasome. The UBC26-RFA4-receptor complex regulates the half-life of ABA receptors in the nucleus. The cartoon represents the RING1-IBR-RING2 modular structure of RBR-type E3 ligases and the localization of the active site Cys-SH residue in RING2.
